Organism: Homo sapiens

Regulation collected from pathway and interaction resources:
BUB1B (Mitotic checkpoint serine/threonine-protein kinase BUB1 beta) acts on [this gene product] [BioGRID, HPRD, Lit-BM-17, PhosphoPoint, Sparser; PMID 20237434, 9763420, 10477750, 33892776]
BUB1 (Mitotic checkpoint serine/threonine-protein kinase BUB1) activates [this gene product] [SIGNOR; PMID 11402067]
CDCA8+PRC1 complex activates [this gene product] [SPIKE; PMID 12600307]
CKS2 (Cyclin-dependent kinases regulatory subunit 2) activates [this gene product] [SPIKE; PMID 12714746]
KIFC1 (Kinesin-like protein KIFC1) activates [this gene product] [SIGNOR; PMID 33361741]
MAPK1 (Mitogen-activated protein kinase 1) acts on [this gene product] [HPRD, PhosphoSite, iPTMnet, phosphoELM; PMID 9744883]
PRC1 (Protein regulator of cytokinesis 1) activates [this gene product] [SIGNOR; PMID 15297875]
RAD21+SMC1A+SMC3+STAG1+STAG2 complex acts on [this gene product] [SPIKE; PMID 11970886]
SEPTIN7 (Septin-7) activates [this gene product] [SIGNOR; PMID 18460473]
TTK (Dual specificity protein kinase TTK) activates [this gene product] [SIGNOR; PMID 18342609]
Signalling regulators without a cited paper, each acts on [this gene product]: AURKA, AURKB [iPTMnet]
AR (Androgen receptor) regulates transcription of [this gene product] [HTRIdb; PMID 20610535]
FOXP3 (Forkhead box protein P3) regulates transcription of [this gene product] [HTRIdb; PMID 20554955]
Transcription factors without a cited paper, each regulates transcription of [this gene product]: E2F4 [PAZAR, RegNetwork, TRED, DoRothEA confidence A]
Phosphorylation at Ser2605 by MAPK1 [PhosphoSite]
Phosphorylation at Ser2608 by MAPK1 [HPRD, PhosphoSite, phosphoELM]
Phosphorylation at Ser2639 by MAPK1 [HPRD, PhosphoSite, phosphoELM]
Phosphorylation at Ser2654 by MAPK1 [HPRD, PhosphoSite, phosphoELM]
Binding partners, no direction known: [this gene product] [HINT, Lit-BM-17; PMID 15236970, 19779646, 9763420]; NUF2 [HINT, IntAct, Lit-BM-17; PMID 17535814, 19779646]; SKP1 [HPRD, InnateDB, Lit-BM-17; PMID 16682006]

Intercellular roles and location: intracellular

Target: CENPE
Identifier: Q02224
Protein name: Centromere-associated protein E